Olfr1084 (MGI:MGI:3030918)
Organism: Mus musculus
Type: Gene Ontology causal activity model

Annotated activities:
- Or8k37 acts causally upstream of or within G protein-coupled receptor signaling pathway [PMID 14611657]
- Or8k37 acts causally upstream of or within sensory perception of smell [PMID 14611657]
- Or8k37 has olfactory receptor activity [PMID 14611657]
Other statements:
- Or8k37 (located in membrane) [PMID 14611657]